Functional roles, each with the reactions it catalyses.

5-aminolevulinate synthase (EC 2.3.1.37)
  Glycine + H+ + Succinyl-CoA <=> CoA + CO2 + 5-Aminolevulinate (rxn00599)
Porphobilinogen synthase (EC 4.2.1.24)
  2 5-Aminolevulinate => 2 H2O + H+ + Porphobilinogen (rxn00029)
Porphobilinogen deaminase (EC 2.5.1.61)
  H2O + 4 Porphobilinogen => 4 NH3 + Hydroxymethylbilane (rxn00060)
Uroporphyrinogen-III synthase (EC 4.2.1.75)
  Hydroxymethylbilane <=> H2O + UroporphyrinogenIII (rxn02264)
Uroporphyrinogen III decarboxylase (EC 4.1.1.37)
  4 H+ + UroporphyrinogenIII => 4 CO2 + CoproporphyrinogenIII (rxn02288)
  4 H+ + UroporphyrinogenI => 4 CO2 + CoproporphyrinogenI (rxn03384)
Coproporphyrinogen III oxidase, aerobic (EC 1.3.3.3)
  O2 + 2 H+ + CoproporphyrinogenIII => 2 H2O + 2 CO2 + ProtoporphyrinogenIX (rxn02303)
Hypothetical radical SAM family enzyme in heat shock gene cluster, similarity with CPO of BS HemN-type
  O2 + 2 H+ + CoproporphyrinogenIII => 2 H2O + 2 CO2 + ProtoporphyrinogenIX (rxn02303)
Protoporphyrinogen IX oxidase, aerobic, HemY (EC 1.3.3.4)
  3 O2 + 2 ProtoporphyrinogenIX <=> 6 H2O + 2 Protoporphyrin (rxn02304)
Ferrochelatase, protoheme ferro-lyase (EC 4.99.1.1)
  Protoporphyrin + Fe+2 <=> Heme + 2 H+ (rxn00224)
Sirohydrochlorin ferrochelatase (EC 4.99.1.4)
  2 H+ + Siroheme <=> Sirohydrochlorin + Fe+2 (rxn02056)
Sirohydrochlorin cobaltochelatase (EC 4.99.1.3)
  Co2+ + Sirohydrochlorin <=> 2 H+ + Cobalt-precorrin 2 (rxn04045)
Nicotinate-nucleotide--dimethylbenzimidazole phosphoribosyltransferase (EC 2.4.2.21)
  Nicotinate ribonucleotide + Dimethylbenzimidazole <=> H+ + Niacin + alpha-Ribazole 5'-phosphate (rxn02897)
Cobalamin synthase
  alpha-Ribazole + Adenosylcobinamide-GDP <=> 2 H+ + GMP + Calomide (rxn03538)
Glutamyl-tRNA synthetase (EC 6.1.1.17)
  ATP + L-Glutamate + tRNA-Glu <=> PPi + AMP + H+ + L-Glutamyl-tRNA-Glu (rxn06937)
  (nothing) <=> Protein biosynthesis (rxn13782)
Glutamate-1-semialdehyde aminotransferase (EC 5.4.3.8)
  5-Aminolevulinate <=> L-Glutamate1-semialdehyde (rxn01629)
Coproporphyrinogen III oxidase, oxygen-independent (EC 1.3.99.22)
  2 S-Adenosyl-L-methionine + CoproporphyrinogenIII <=> 2 CO2 + 2 L-Methionine + ProtoporphyrinogenIX + 2 5'-Deoxyadenosine (rxn04704)
Protoporphyrinogen IX oxidase, oxygen-independent, HemG (EC 1.3.-.-)
  3 Fumarate + ProtoporphyrinogenIX <=> 3 Succinate + Protoporphyrin (rxn09180)
Uroporphyrinogen-III methyltransferase (EC 2.1.1.107)
  S-Adenosyl-L-methionine + UroporphyrinogenIII <=> S-Adenosyl-homocysteine + H+ + Precorrin 1 (rxn05005)
  S-Adenosyl-L-methionine + Precorrin 1 <=> S-Adenosyl-homocysteine + Precorrin 2 (rxn05006)
Glutamyl-tRNA reductase (EC 1.2.1.70)
  NADPH + H+ + L-Glutamyl-tRNA-Glu <=> NADP + L-Glutamate1-semialdehyde + tRNA-Glu (rxn06591)

Name of this SEED subsystem: Heme and Siroheme Biosynthesis
Class: Cofactors, Vitamins, Prosthetic Groups, Pigments > Tetrapyrroles